Organism: Homo sapiens
Source: CancerGeneCensus, translocation partner

Members (13):
1. EIF4A2, H4C4, HSP90AA1, HSP90AB1, IKZF1, IL21R, LCP1, NACA, PIM1, POU2AF1, RHOH, SRSF3, TFRC

Category: BCL6